# Lysine - Shewanellaceae

Organism: Shewanellaceae
Source: RegPrecise 3
Regulator type: RNA regulatory element
Genomes: Shewanella sp MR-4 (3 genes); Shewanella sp MR-7 (3 genes); Shewanella sp ANA-3 (3 genes); Shewanella oneidensis MR-1 (5 genes); Shewanella piezotolerans WP3 (3 genes); Shewanella denitrificans OS217 (2 genes); Shewanella frigidimarina NCIMB 400 (2 genes); Shewanella putrefaciens CN-32 (2 genes); Shewanella loihica PV-4 (3 genes); Shewanella baltica OS155 (3 genes); Shewanella amazonensis SB2B (3 genes); Shewanella sp W3-18-1 (2 genes); Shewanella woodyi ATCC 51908 (3 genes); Shewanella pealeana ATCC 700345 (4 genes); Shewanella sediminis HAW-EB3 (3 genes); Shewanella halifaxensis HAW-EB4 (4 genes)

Regulated gene orthologs, most conserved first:
- lysC (Aspartokinase (EC 2.7.2.4)): 16 of 16 genomes (Shewmr4_0653, Shewmr7_3369, Shewana3_0652, SO_3986, swp_4345, Sden_2982, Sfri_0535, Sputcn32_0680, Shew_0779, Sbal_0788, Sama_0603, Sputw3181_3491, Swoo_3764, Spea_0735, Ssed_0817, Shal_0788)
- lysW (Predicted lysine transporter, NhaC family): 16 of 16 genomes (Shewmr4_1354, Shewmr7_1419, Shewana3_1407, SO_3142.3, swp_3470, Sden_2537, Sfri_2746, Sputcn32_2509, Shew_2582, Sbal_2845, Sama_1171, Sputw3181_1499, Swoo_3234, Spea_3259, Ssed_1447, Shal_2943)
- dapA (Dihydrodipicolinate synthase (EC 4.2.1.52)): 12 of 16 genomes (Shewmr4_0654, Shewmr7_3368, Shewana3_0653, SO_3985, swp_4344, Shew_0780, Sbal_0789, Sama_0604, Swoo_3765, Spea_0736, Ssed_0818, Shal_0789)

Biological process: Lysine biosynthesis
Effector: Lysine
Regulator family: RF00168
